Kinetic measurements of one enzymatic reaction
Escherichia coli: N-hydroxyarylamine O-acetyltransferase (EC 2.3.1.118).
  - forward direction; rate law Ping Pong Bi Bi; recombinant; pH 7.4, 37 °C; concentration(Acetyl-CoA) 0.0005 M, Vmax/Km(o-Anisidine) 0.004 l g^-1 s^-1, concentration(o-Anisidine) 0 to 0.002 M, Vmax 1.667e-06 mol s^-1 g^-1, Km(o-Anisidine) 0.00041 M

Reaction: Acetyl-CoA + o-Anisidine <-> Coenzyme A + N-Acetyl-2-methoxyaniline (SABIO-RK)